EC 4.2.3.168: dolathalia-3,7,11-triene synthase

Class: Lyases (EC 4.-.-.-) > Carbon-oxygen lyases (EC 4.2.-.-) > Acting on phosphates (EC 4.2.3.-)
Reaction catalysed:
- (2E,6E,10E)-geranylgeranyl diphosphate = (3E,7E)-dolathalia-3,7,11-triene + diphosphate
Rhea reactions: (2E,6E,10E)-geranylgeranyl diphosphate = (3E,7E)-dolathalia-3,7,11-triene + diphosphate (RHEA:54040)
Comments:
- Isolated from an ecotype of the plant Arabidopsis thaliana from Cape Verde Islands.
- The enzyme also gives (3E,7E)-dolabella-3,7-dien-18-ol and traces of other terpenoids. cf. EC 4.2.3.167.
Cofactors recorded on its proteins: Mg(2+) (1), Mn(2+) (1)
Pathways recorded on its proteins:
- Secondary metabolite biosynthesis; terpenoid biosynthesis (1)

Swiss-Prot proteins (1 in 1 organisms):
- Arabidopsis thaliana (Mouse-ear cress): TPS20 (A0A178U9Y5)
